Oxidation/denatuation of membrane proteins
Key event 1595, AOP-Wiki

Level of organisation: Cellular
Upstream events: Increase, Reactive oxygen species
Downstream events: Inflamatory events in light-exposed tissues
Taxa (evidence): human (high)
Life stages: All life stages (high)
Sex: Mixed (high)

Part of:
- Adverse outcome pathway on photochemical toxicity initiated by light exposure (AOP 282, as key event)

How it works:
Reactive oxygen species yielded from photoactivated chemicals can cause cross-linking of proteins and oxidation of sulfydryl groups resulting in disulfide cross-links (Dalle Carbonare and Pathak, 1992).

How it is measured or detected:
As for in vitro systems, sodium dodecylsulfate polyacrylamide gel electrophoresis (SDS-PAGE) and other gel electrophoresis methodologies can detect denaturation of proteins (Dalle Carbonare and Pathak, 1992).

Taxonomic applicability:
Chemicals: This KE applies to a wide range of chemicals. The chemicals generate a reactive species, such as reactive oxygen species, following absorption of photon energy from light within the range of natural sunlight (290-700 nm) (ICH, 2014, Onoue and Tsuda, 2006).
Sex: This KE applies to both males and females.
Life stages: The relevant life stages for this KE are all life stages after born.
Taxonomic: This KE mainly applies to human.

References:
Dalle Carbonare M, Pathak MA. Skin photosensitizing agents and the role of reactive oxygen species in photoaging. J Photochem Photobiol B. 1992;14:105-24.
ICH. ICH Guideline S10 Guidance on Photosafety Evaluation of Pharmaceuticals.: International Council on Harmonisation of Technical Requirements for Registration of Pharmaceuticals for Human Use; 2014.
Onoue S, Tsuda Y. Analytical studies on the prediction of photosensitive/phototoxic potential of pharmaceutical substances. Pharmaceutical research. 2006;23:156-64.